C1x-C2a:C1z-*:C1x-C2a; C1x-C2a:C1z-*:C1x-C2a
KEGG reaction class RC01868 (atom-type changes at the reaction centre, the different atoms and the matched atoms)

[Substrate-product pairs]
1-Aminocyclopropane-1-carboxylate / Ethylene

[Reactions]
1-Aminocyclopropane-1-carboxylate + Ascorbate + Oxygen <=> Ethylene + Cyanide ion + Dehydroascorbate + CO2 + 2 H2O (R07214)
